EC 4.5.1.1: DDT-dehydrochlorinase

Class: Lyases (EC 4.-.-.-) > Carbon-halide lyases (EC 4.5.-.-) > Carbon-halide lyases (EC 4.5.1.-)
Reaction catalysed:
- 1,1,1-trichloro-2,2-bis(4-chlorophenyl)ethane = 1,1-dichloro-2,2-bis(4-chlorophenyl)ethylene + chloride + H(+)
Rhea reactions: 1,1,1-trichloro-2,2-bis(4-chlorophenyl)ethane = 1,1-dichloro-2,2-bis(4-chlorophenyl)ethylene + chloride + H(+) (RHEA:19217)

Swiss-Prot proteins (8 in 7 organisms):
- Anopheles gambiae (African malaria mosquito): GstD1 (Q93112), GstD1 (Q93113)
- Drosophila erecta (Fruit fly): GstD1 (P30104)
- Drosophila mauritiana (Fruit fly): GstD1 (P67804)
- Drosophila melanogaster (Fruit fly): GstD1 (P20432)
- Drosophila sechellia (Fruit fly): GstD1 (P30106)
- Drosophila simulans (Fruit fly): GstD1 (P67805)
- Drosophila teissieri (Fruit fly): GstD1 (P30107)
